propanochelin, butanochelin, pentanochelin biosynthetic gene cluster from Acinetobacter bouvetii DSM 14964 = CIP 107468 (MIBiG BGC0002473)

Organism: Acinetobacter bouvetii DSM 14964 = CIP 107468 (NCBI taxon 1120925)
Biosynthetic class: NRPS, Type I
Locus: NZ_KB892261.1, positions 30960-41799
Annotation: completeness unknown, quality questionable.

Compounds
- propanochelin: SMILES O=C(NCCCNC(=O)C1=C(O)C(O)=CC=C1)C1=C(O)C(O)=CC=C1; database ids npatlas:NPA033092
- butanochelin: SMILES O=C(NCCCCNC(=O)C1=C(O)C(O)=CC=C1)C1=C(O)C(O)=CC=C1; database ids npatlas:NPA033093
- pentanochelin: SMILES O=C(NCCCCCNC(=O)C1=C(O)C(O)=CC=C1)C1=C(O)C(O)=CC=C1; database ids npatlas:NPA033094

Genes, in cluster order
- B090_RS0102660 (WP_005009566.1): siderophore-interacting protein. predicted role: other
- B090_RS0102665 (WP_005009568.1): condensation domain-containing protein. predicted role: biosynthetic; domain order Condensation_Starter
- B090_RS0102670 (WP_005009570.1): SDR family oxidoreductase. predicted role: biosynthetic; domain order PKS_KR
- B090_RS0102675 (WP_005009576.1): isochorismate synthase. predicted role: biosynthetic; domains EntC; EC 5.4.4.2
- B090_RS0102680 (WP_005009579.1): AMP-binding protein. predicted role: biosynthetic, additional; domain order AMP-binding
- B090_RS0102685 (WP_005009581.1): isochorismatase family protein. predicted role: biosynthetic, additional
- B090_RS0102690 (WP_005009583.1): phosphopantetheine-binding protein. predicted role: biosynthetic, additional; domain order PP-binding
- B090_RS0102695 (WP_005009584.1): type III PLP-dependent enzyme. predicted role: biosynthetic, additional; domains Orn_Arg_deC_N, Orn_DAP_Arg_deC
- B090_RS0102700 (WP_026253326.1): TonB-dependent siderophore receptor. predicted role: transport

References: PMID 32926028, doi:10.1039/d0cc04171h